One subsystem of OptFlux repository model iCyn731, a genome-scale metabolic model of an organism that the file does not name: 11 reactions and 46 genes.
The model file names no subsystems; reactions are grouped by the subsystem or pathway that their identifiers have in BiGG, VMH, KEGG or MetaCyc, so a group may be only a fragment of its pathway.

1. succinate dehydrogenase (periplasm), EC 1.3.99.1
   Succinate [cytosol] + Plastoquinone A [periplasm] → Fumarate [cytosol] + Plastoquinol-9 [periplasm]
   Genes: (Cyan7425_1569) and (Cyan7425_1283)

2. Mehler reaction, NADPH depedent, EC 1.6.3.2
   0.5 O2 + H+ + NADPH → H2O + NADP  (cytosol)
   Genes: Cyan7425_1859 and Cyan7425_1857

3. cytochrome c oxidase, synechocystis (2 protons), EC 1.9.3.1
   4 H+ [cytosol] + 2 Ferrocytochrome c6 [thylakoid Lumen] + 0.5 O2 [thylakoid Lumen] → 2 H+ [thylakoid Lumen] + 2 Ferricytochrome c6 [thylakoid Lumen] + H2O [thylakoid Lumen]
   Genes: (Cyan7425_1211 or Cyan7425_3958) and (Cyan7425_1213 or Cyan7425_3956) and (Cyan7425_3957 or Cyan7425_1212)

4. cytochrome b6/f complex, EC 1.10.9.1
   2 H+ [cytosol] + 2 Ferricytochrome c6 [thylakoid Lumen] + Plastoquinol-9 [thylakoid Lumen] → 4 H+ [thylakoid Lumen] + 2 Ferrocytochrome c6 [thylakoid Lumen] + Plastoquinone A [thylakoid Lumen]
   Genes: Cyan7425_1419

5. Cyclic Electron Flow, EC 1.18.1.2
   2 H+ [cytosol] + 2 Reduced ferredoxin [cytosol] + Plastoquinone A [thylakoid Lumen] → 2 Oxidized ferredoxin [cytosol] + Plastoquinol-9 [thylakoid Lumen]
   Genes: (Cyan7425_3903 and Cyan7425_5047) or (Cyan7425_4458 and Cyan7425_5047) or (Cyan7425_0882 and Cyan7425_5047) or (Cyan7425_3169 and Cyan7425_5047)

6. cytochrome b6/f complex, EC 1.10.9.1
   2 H+ [cytosol] + 2 Oxidized plastocyanin [thylakoid Lumen] + Plastoquinol-9 [thylakoid Lumen] → 4 H+ [thylakoid Lumen] + 2 Reduced plastocyanin [thylakoid Lumen] + Plastoquinone A [thylakoid Lumen]
   Genes: Cyan7425_1419

7. photosystem II
   2 H+ [cytosol] + H2O [thylakoid Lumen] + Plastoquinone A [thylakoid Lumen] + 2 Photosystem 2 photon [cytosol] → 2 H+ [thylakoid Lumen] + 0.5 O2 [thylakoid Lumen] + Plastoquinol-9 [thylakoid Lumen]
   Genes: Cyan7425_1075 and Cyan7425_4512 and unknown gene and Cyan7425_1498 and Cyan7425_0861 and Cyan7425_0217 and Cyan7425_5031 and Cyan7425_2228 and Cyan7425_3514 and Cyan7425_2086 and Cyan7425_3824 and Cyan7425_0497 and Cyan7425_2604 and Cyan7425_0862 and Cyan7425_2376 and Cyan7425_3864 and Cyan7425_0613 and Cyan7425_2568

8. cytochrome oxidase bd (plastocianine-8: 2 protons) (lumen)
   0.5 O2 + Plastoquinol-9 → H2O + Plastoquinone A  (thylakoid Lumen)
   Genes: Cyan7425_3998 and Cyan7425_3997

9. cytochrome c oxidase, synechocystis (2 protons), EC 1.9.3.1
   4 H+ [cytosol] + 0.5 O2 [thylakoid Lumen] + 2 Reduced plastocyanin [thylakoid Lumen] → 2 H+ [thylakoid Lumen] + H2O [thylakoid Lumen] + 2 Oxidized plastocyanin [thylakoid Lumen]
   Genes: (Cyan7425_1211 or Cyan7425_3958) and (Cyan7425_1213 or Cyan7425_3956) and (Cyan7425_3957 or Cyan7425_1212)

10. photosystem I (plastocyanin)
   2 Oxidized ferredoxin [cytosol] + 2 Reduced plastocyanin [thylakoid Lumen] + 2 Photosystem 1 photon [cytosol] → 2 Reduced ferredoxin [cytosol] + 2 Oxidized plastocyanin [thylakoid Lumen]
   Genes: Cyan7425_4671 and Cyan7425_4670 and Cyan7425_1741 and Cyan7425_4244 and Cyan7425_4179 and Cyan7425_4002 and Cyan7425_4001 and (Cyan7425_0557 or Cyan7425_0741) and Cyan7425_1770 and Cyan7425_2339

11. photosystem I (ferrocytochrome)
   2 Oxidized ferredoxin [cytosol] + 2 Ferrocytochrome c6 [thylakoid Lumen] + 2 Photosystem 1 photon [cytosol] → 2 Reduced ferredoxin [cytosol] + 2 Ferricytochrome c6 [thylakoid Lumen]
   Genes: Cyan7425_4671 and Cyan7425_4670 and Cyan7425_1741 and Cyan7425_4244 and Cyan7425_4179 and Cyan7425_4002 and Cyan7425_4001 and (Cyan7425_0557 or Cyan7425_0741) and Cyan7425_1770 and Cyan7425_2339

Subsystem: Photosynthesis